1,2-diolein (cpd34766) in ModelSEED biochemistry

formula C39H72O5, charge 0, mass 620.995; SMILES CCCCCCCC/C=C\CCCCCCCC(=O)OC[C@H](CO)OC(=O)CCCCCCC/C=C\CCCCCCCC; InChIKey AFSHUZFNMVJNKX-LLWMBOQKSA-N

Synonyms: (2S)-3-hydroxypropane-1,2-diyl (9Z)bis-octadec-9-enoate; 1,2-di-(9Z-octadecenoyl)-sn-glycerol; 1,2-dioleoyl-DL-glycerol; 1,2-dioleoylglycerol; 9-octadecenoic acid, 1-(hydroxymethyl)-1,2-ethanediyl ester, (9Z,9'Z)-; DG(18:1(9Z)/18:1(9Z)/0:0); DG(18:1/18:1/0:0); dioleoyl-sn-glycerol

MetaCyc CPD-15977; ChEBI 52333

Formed in:
- cis-octadec-9-enoyl-coa + 2-mono-C18:1 <=> CoA + 1,2-diolein (rxn45651)
- Oleoyl-CoA + 2-mono-C18:1 <=> CoA + 1,2-diolein (rxn50739)
- H2O + Glycerol trioleate => H+ + Oleate + 1,2-diolein (rxn51090)
- H2O + 1,2-(9Z-octadecenoyl)-sn-glycero-3-phosphate => Phosphate + 1,2-diolein (rxn51686)
Consumed in:
- Palmitoyl-CoA + 1,2-diolein <=> CoA + 1,2-di-(9Z)-octadecenoyl-3-hexadecanoyl-sn-glycerol (rxn50766)
- Oleoyl-CoA + 1,2-diolein <=> CoA + Glycerol trioleate (rxn50778)
- H2O + 1,2-diolein => H+ + Oleate + 2-mono-C18:1 (rxn50824)
- H2O + 1,2-diolein <=> H+ + Oleate + (9Z-octadecenoyl)-glycerol (rxn51091)
- ATP + 1,2-diolein <=> ADP + H+ + 1,2-(9Z-octadecenoyl)-sn-glycero-3-phosphate (rxn51148)
- Linoleoyl-CoA + 1,2-diolein <=> CoA + 1,2-di-(9Z-octadecenoyl)-3-(9Z,12Z-octadecadienoyl)-sn-glycerol (rxn51304)
- Myristoyl-CoA + 1,2-diolein <=> CoA + 1,2-di-(9Z)-octadecenoyl-3-tetradecanoyl-sn-glycerol (rxn51305)
- Lauroyl-CoA + 1,2-diolein <=> CoA + 1,2-di-(9Z)-octadecenoyl-3-dodecanoyl-sn-glycerol (rxn51306)
- strcoa + 1,2-diolein <=> CoA + 1,2-di-(9Z)-octadecenoyl-3-octadecanoyl-sn-glycerol (rxn51307)
- H2O + 1,2-diolein => H+ + Oleate + 1-Oleylglycerol (rxn51347)
- CTP + 1,2-diolein <=> H+ + CDP + 1,2-(9Z-octadecenoyl)-sn-glycero-3-phosphate (rxn51767)
- 1,2-(9Z-octadecenoyl)-sn-glycero-3-phosphoethanolamine + 1,2-diolein <=> Glycerol trioleate + 1-(9Z-octadecenoyl)-sn-glycero-3-phosphoethanolamine (rxn51876)
- 1,2-(9Z-octadecenoyl)-sn-glycero-3-phosphocholine + 1,2-diolein <=> 1-Oleoylglycerophosphocholine + Glycerol trioleate (rxn51877)
- 1,2-diolein + 1-(9Z-octadecenoyl)-2-hexadecanoyl-sn-glycero-3-phosphoethanolamine <=> 1-(9Z-octadecenoyl)-sn-glycero-3-phosphoethanolamine + 1,2-di-(9Z)-octadecenoyl-3-hexadecanoyl-sn-glycerol (rxn51880)
- 1,2-diolein + 1-(9Z-octadecenoyl)-2-octadecanoyl-sn-glycero-3-phosphoethanolamine <=> 1-(9Z-octadecenoyl)-sn-glycero-3-phosphoethanolamine + 1,2-di-(9Z)-octadecenoyl-3-octadecanoyl-sn-glycerol (rxn51881)
- 1-(9Z-octadecenoyl)-2-(9Z,12Z-octadecadienoyl)-sn-glycero-3-phosphoethanolamine + 1,2-diolein <=> 1-(9Z-octadecenoyl)-sn-glycero-3-phosphoethanolamine + 1,2-di-(9Z-octadecenoyl)-3-(9Z,12Z-octadecadienoyl)-sn-glycerol (rxn51882)
- UDP-D-galactopyranose + 1,2-diolein <=> UDP + H+ + 1,2-di-(9Z-octadecenoyl)-3-beta-D-galactosyl-sn-glycerol (rxn52632)
- CDPcholine + 1,2-diolein <=> CMP + H+ + 1,2-(9Z-octadecenoyl)-sn-glycero-3-phosphocholine (rxn53664)
- CDPethanolamine + 1,2-diolein <=> CMP + H+ + 1,2-(9Z-octadecenoyl)-sn-glycero-3-phosphoethanolamine (rxn53666)
- dimyristoylphosphatidylcholine + 1,2-diolein <=> 1,2-Dimyristyl-sn-glycerol + 1,2-(9Z-octadecenoyl)-sn-glycero-3-phosphocholine (rxn54091)